NUP153 (nucleoporin 153kDa)
Signalling relations curated in SPIKE. Organism: Homo sapiens.

- Member of: Nuclear Pore Complex (NPC) (complex)
- Upstream: MYC activates (+) NUP153 by transcription regulation. MYC putative target genes [Zeller 2006, PMID 17093053]
- Interacts with: APC (Y2H) [PMID 20936779]; NXF1 (IP) [PMID 10668806, 16713569]; EPHB2 [PMID 17255949]; KPNB1 (Y2H) [PMID 17145710]; XPO7 (Y2H) [PMID 17145710]; SMAD2 [PMID 12191473]; SMAD3 [PMID 12917407]